Relations of Homo sapiens procollagen L-lysine in Recon X, through Pathway Commons
These relations were computed from reaction records, so a cited paper may support only one of the underlying steps.

procollagen L-lysine is produced from L-lysinium(1+) [PMID 10348987, 14725335].
procollagen L-lysine is used to produce erythro-5-hydroxy-L-lysinium(1+); succinate(2-).
procollagen L-lysine reacts with 2-oxoglutarate(2-).